Tombusvirus movement protein
KEGG ortholog K21535
Symbol: p22

Functional classification:
  KEGG Orthology (KO) > Brite Hierarchies > Viral protein families > Viral proteins
  Viral proteins > +ssRNA viruses > Tombusviridae

References:
  Desvoyes B et al. A novel plant homeodomain protein interacts in a functionally relevant manner with a virus movement protein. Plant Physiol 129:1521-32 (2002) doi:10.1104/pp.004754
